# proline-rich AKT1 substrate 1
KEGG ortholog K16184
Symbol: AKT1S1, PRAS40

Pathways
- Autophagy - animal (map04140)
- Lysosome (map04142)
- mTOR signaling pathway (map04150)
- AMPK signaling pathway (map04152)
- Integrated stress response (ISR) signaling pathway (map04156)
- Longevity regulating pathway (map04211)
- Longevity regulating pathway - multiple species (map04213)
- Thermogenesis (map04714)
- Shigellosis (map05131)

Functional classification
- KEGG Orthology (KO) > Brite Hierarchies > Protein families: genetic information processing > Membrane trafficking
- Membrane trafficking > Autophagy > Other autophagy associated proteins > mTORC1 complex

Genes in model organisms
- Homo sapiens (human): AKT1S1
- Mus musculus (house mouse): Akt1s1
- Rattus norvegicus (rat): Akt1s1
- Danio rerio (zebrafish): akt1s1

References
- Sancak Y et al. PRAS40 is an insulin-regulated inhibitor of the mTORC1 protein kinase. Mol Cell 25:903-15 (2007) doi:10.1016/j.molcel.2007.03.003
- Kovacina KS et al. Identification of a proline-rich Akt substrate as a 14-3-3 binding partner. J Biol Chem 278:10189-94 (2003) doi:10.1074/jbc.M210837200
